Data on one enzyme class from the literature (BRENDA) (part 3 of 4)
Reaction: L-glutamine + D-fructose 6-phosphate = L-glutamate + D-glucosamine 6-phosphate

Jedrzejczak, R.; Wojciechowski, M.; Andruszkiewicz, R.; Sowieski, P.; Kot-Wasik, A.; Milewski, S. Inactivation of glucosamine-6-phosphate synthase by N3-oxoacyl derivatives of L-2,3-diaminopropanoic acid (2012), ChemBioChem, 13, 85-96.
Organisms: Saccharomyces cerevisiae
Substrates and products: L-glutamine + D-fructose 6-phosphate -> L-glutamate + D-glucosamine 6-phosphate
Inhibitors (-): (2S)-2-amino-3-(([(2R,3R)-3-benzoyloxiran-2-yl]carbonyl)amino)propanoic acid; (2S)-2-amino-3-([(2E)-4-oxo-4-phenylbut-2-enoyl]amino)propanoic acid; (2S)-2-amino-3-([(2E)-4-oxopent-2-enoyl]amino)propanoic acid; (2S)-3-(([(2R,3R)-3-acetyloxiran-2-yl]carbonyl)amino)-2-aminopropanoic acid; UDP-N-acetyl-alpha-D-glucosamine
Ki: 0.056 mM for (2S)-2-amino-3-([(2E)-4-oxo-4-phenylbut-2-enoyl]amino)propanoic acid (pH 7.0, 37°C); 0.45 mM for (2S)-2-amino-3-(([(2R,3R)-3-benzoyloxiran-2-yl]carbonyl)amino)propanoic acid (pH 7.0, 37°C); 15.2 mM for (2S)-2-amino-3-([(2E)-4-oxopent-2-enoyl]amino)propanoic acid (pH 7.0, 37°C); 19.4 mM for (2S)-3-(([(2R,3R)-3-acetyloxiran-2-yl]carbonyl)amino)-2-aminopropanoic acid (pH 7.0, 37°C)
IC50: 0.27 mM for (2S)-2-amino-3-([(2E)-4-oxo-4-phenylbut-2-enoyl]amino)propanoic acid (pH 7.0, 37°C); 0.52 mM for UDP-N-acetyl-alpha-D-glucosamine (pH 7.0, 37°C); 0.66 mM for (2S)-2-amino-3-(([(2R,3R)-3-benzoyloxiran-2-yl]carbonyl)amino)propanoic acid (pH 7.0, 37°C); 5.6 mM for (2S)-2-amino-3-([(2E)-4-oxopent-2-enoyl]amino)propanoic acid (pH 7.0, 37°C); 7.3 mM for (2S)-3-(([(2R,3R)-3-acetyloxiran-2-yl]carbonyl)amino)-2-aminopropanoic acid (pH 7.0, 37°C)
KM: 0.39 mM for D-fructose 6-phosphate (pH 7.0, 37°C); 0.74 mM for L-glutamine (pH 7.0, 37°C)
kcat: 35.5 s-1 for L-glutamine (co-substrate: D-fructose 6-phosphate, pH 7.0, 37°C); 35.5 s-1 for D-fructose 6-phosphate (co-substrate: L-glutamine, pH 7.0, 37°C)
Subunits: homotetramer (4 * 80000)
Molecular weight: 80000 Da (4 * 80000); 320000 Da (gel filtration)
Purification: enzyme is purified to at least 98% homogeneity with 42% final yield

Gong, B.; Klein, D.J.; Ferre-Damare, A.R.; Carey, P.R. The glmS ribozyme tunes the catalytically critical pK(a) of its coenzyme glucosamine-6-phosphate (2011), J. Am. Chem. Soc., 133, 14188-14191.
Organisms: Caldanaerobacter subterraneus subsp. tengcongensis
Cofactors: glmS ribozyme employs a small-molecule cofactor. Binding of D-glucosamine 6-phosphate (GlcN6P) uncovers the latent self-cleavage activity of the RNA, which adopts a catalytically competent conformation that is nonetheless inactive in the absence of GlcN6P
Variants: G40A (mutant with exchanged guanine is inactive. The 2.7 A resolution crystal structure of the mutant shows that the RNA is in a conformation nearly identical to that of the wild-type glmS ribozyme. The experimental electron density maps indicate that GlcN6P binds to the G40A mutant in the same location as in the wild-type ribozyme. Raman pH titrations of GlcN6P using crystals of the G40A mutant glmS ribozyme show that the pKa of the amine of the ribozyme-bound GlcN6P differs substantially for the wild-type and G40A mutant ribozymes)
Crystal structure: crystals are composed of a trans-acting form of the Thermoanaerobacter tengcongensis ribozyme with a single 2'-deoxyribose substitution at the cleavage site, which traps the RNA in the precleavage state. These crystals yield an accurate structure of the RNA to 1.7 A resolution

Mouilleron, S.; Badet-Denisot, M.A.; Pecqueur, L.; Madiona, K.; Assrir, N.; Badet, B.; Golinelli-Pimpaneau, B. Structural basis for morpheein-type allosteric regulation of Escherichia coli glucosamine-6-phosphate synthase: equilibrium between inactive hexamer and active dimer (2012), J. Biol. Chem., 287, 34533-34546.
Organisms: Escherichia coli
Substrates and products: L-glutamine + D-fructose 6-phosphate -> L-glutamate + D-glucosamine 6-phosphate
Variants: C1A (the structure of the inactive C1A mutant, crystallized in the presence of D-fructose 6-phosphate and Gln is deterimined. The C1A-GlmS structure is organized as a hexamer. The enzyme is regulated by a morpheein-type allosteric mechanism, in which functional dimeric GlmS is in equilibrium with the inactive hexamer)
Subunits: dimer (the enzyme is regulated by a morpheein-type allosteric mechanism, in which functional dimeric GlmS is in equilibrium with the inactive hexamer); hexamer (the enzyme is regulated by a morpheein-type allosteric mechanism, in which functional dimeric GlmS is in equilibrium with the inactive hexamer)
pH optimum: 7.2 (assay at)
Temperature optimum: 37 °C (assay at)
Crystal structure: the crystal structure of the C1A mutant of Escherichia coli GlmS, solved at 2.5 A resolution, is organized as a hexamer, where the glutaminase domains adopt an inactive conformation

Czarnecka, J.; Kwiatkowska, K.; Gabriel, I.; Wojciechowski, M.; Milewski, S. Engineering Candida albicans glucosamine-6-phosphate synthase for efficient enzyme purification (2012), J. Mol. Recognit., 25, 564-570.
Organisms: Candida albicans
Substrates and products: L-glutamine + D-fructose 6-phosphate -> L-glutamate + D-glucosamine 6-phosphate
Inhibitors (-): uridine 5'-diphospho-N-acetyl-D-glucosamine
IC50: 1.55 mM for uridine 5'-diphospho-N-acetyl-D-glucosamine (wild-type, pH 6.8, 37°C); 1.7 mM for uridine 5'-diphospho-N-acetyl-D-glucosamine (mutant Gfa1-His6DELTA343-348, pH 6.8, 37°C); 1.85 mM for uridine 5'-diphospho-N-acetyl-D-glucosamine (mutant Gfa1-His6DELTA655-660, pH 6.8, 37°C); 2 mM for uridine 5'-diphospho-N-acetyl-D-glucosamine (mutant Gfa1-K568H/S569H, pH 6.8, 37°C)
KM: 1.12 mM for D-fructose 6-phosphate (mutant mutant Gfa1-His6DELTA655-660, pH 6.8, 37°C); 1.33 mM for L-glutamate (mutant Gfa1-K568H/S569H, pH 6.8, 37°C); 1.36 mM for L-glutamate (mutant Gfa1-His6DELTA343-348, pH 6.8, 37°C); 1.41 mM for L-glutamate (wild-type, pH 6.8, 37°C); 1.56 mM for D-fructose 6-phosphate (wild-type, pH 6.8, 37°C); 1.9 mM for D-fructose 6-phosphate (mutant mutant Gfa1-K568H/S569H, pH 6.8, 37°C); 2.36 mM for L-glutamate (mutant Gfa1-His6DELTA655-660, pH 6.8, 37°C); 2.6 mM for D-fructose 6-phosphate (mutant Gfa1-His6DELTA343-348, pH 6.8, 37°C)
Variants: three recombinant versions containing internal oligoHis fragments are constructed: (a) by substituting residues 343-348 of the interdomain undecapeptide linker with hexaHis, (b) by replacing solvent-exposed residues 655-660 of the isomerase domain with hexaHis, and (c) by replacing amino acids at positions 568 and 569 with His residues to generate the three-dimensional hexaHis microdomain in the enzyme quaternary structure. The resulting constructs are purified to homogeneity. Catalytic properties are comparable with that of the wild-type enzyme. The construct containing the 655-660 hexaHis insert is found to be a homodimeric protein
Molecular weight: 79000 Da (SDS-PAGE, wild-type and mutants); 160000 Da (gel filtration, mutant Gfa1-His6DELTA655-660); 328000 Da (gel filtration, mutant Gfa1-K568H/S569H); 335000 Da (gel filtration, mutant Gfa1-His6DELTA343-348); 340000 Da (gel filtration, wildtype)
Cloning: overexpressed in Escherichia coli
Purification: using one-step immobilized metal-ion affinity chromatography

Gaucher-Wieczorek, F.; Guerineau, V.; Touboul, D.; Thetiot-Laurent, S.; Pelissier, F.; Badet-Denisot, M.A.; Badet, B.; Durand, P. Evaluation of synthase and hemisynthase activities of glucosamine-6-phosphate synthase by matrix-assisted laser desorption/ionization time-of-flight mass spectrometry (2014), Anal. Biochem., 458, 61-65.
Organisms: Escherichia coli
Substrates and products: L-glutamine + D-fructose 6-phosphate -> L-glutamate + D-glucosamine 6-phosphate; enzyme follows an ordered process to bind sequentially Fru-6P and L-Gln and successively releases L-glutamate (hemisynthase activity) and D-glucosamine 6-phosphate (synthase activity)
KM: 0.11 mM for L-glutamine (synthase activity, pH 7.2, 37°C); 0.14 mM for L-glutamine (hemisynthase activity, pH 7.2, 37°C); 0.5 mM for D-fructose 6-phosphate (synthase activity, pH 7.2, 37°C); 0.8 mM for D-fructose 6-phosphate (hemisynthase activity, pH 7.2, 37°C)
kcat: 16.4 s-1 for D-fructose 6-phosphate (hemisynthase activity, pH 7.2, 37°C); 16.8 s-1 for L-glutamine (hemisynthase activity, pH 7.2, 37°C); 16.9 s-1 for D-fructose 6-phosphate (synthase activity, pH 7.2, 37°C); 16.95 s-1 for L-glutamine (synthase activity, pH 7.2, 37°C)
Application: analysis (assay of synthase and hemisynthase activities of glucosamine-6-phosphate synthase by matrix-assisted laser desorption/ionization time-of-flight mass spectrometry, allowing determination of both hemisynthase and synthase parameters from a single assay kinetic experiment)

Bennett, A.M.; Shippy, D.C.; Eakley, N.; Okwumabua, O.; Fadl, A.A. Functional characterization of glucosamine-6-phosphate synthase (GlmS) in Salmonella enterica serovar Enteritidis (2016), Arch. Microbiol., 198, 541-549.
Organisms: Salmonella enterica subsp. enterica serovar Enteritidis, Salmonella enterica subsp. enterica serovar Enteritidis E2627
Function: physiological function (a GlmS deletion mutant is defective in growth unless media are supplemented with D-glucosamine. The mutant is highly sensitive to detergents, hydrophobic antibiotics, and bile salts compared to the wild-type. Mutant secretes higher amounts of beta-lactamase than the wild-type in culture supernatant fractions and is attenuated in cell culture models of Salmonella infection) [Salmonella enterica subsp. enterica serovar Enteritidis]

Chen, Q.; Mueller, J.S.; Pang, P.C.; Laval, S.H.; Haslam, S.M.; Lochmueller, H.; Dell, A. Global N-linked glycosylation is not significantly impaired in myoblasts in congenital myasthenic syndromes caused by defective glutamine-fructose-6-phosphate transaminase 1 (GFPT1) (2015), Biomolecules, 5, 2758-2781.
Organisms: Homo sapiens
Source tissue: myoblast; myotube
Application: medicine (GFPT1 mutations in congenital myasthenic syndrome patients do not appear to compromise global N-glycosylation in muscle cells. The N-glycomes of myoblasts and myotubes derived from healthy controls, GFPT1 patients, and patients with other muscular diesease exhibit broadly similar levels of branching and relative abundances of bi-, tri-, and tetra-antennary N-glycans. Although some differences are observed in the relative abundances of some of the N-glycan constituents, these variations are modest and are not confined to the GFPT1 samples)

Pawlak, D.; Schielmann, M.; Wojciechowski, M.; Andruszkiewicz, R. Synthesis and biological activity of novel ester derivatives of N(3)-(4-metoxyfumaroyl)-(S)-2,3-diaminopropanoic acid containing amide and keto function as inhibitors of glucosamine-6-phosphate synthase (2016), Bioorg. Med. Chem. Lett., 26, 3586-3589.
Organisms: Candida albicans, Candida albicans ATCC 10231
Inhibitors (-): 1-methyl 8-(2-oxopropyl) (2E,7S)-7-amino-4-oxooct-2-enedioate (ester derivative of N3-(4-metoxyfumaroyl)-(S)-2,3-diaminopropanoic acid, potent inhibitory activity against fungal glucosamine-6-phosphate synthase, good antifungal activity against Candida albicans) [Candida albicans]; 1-methyl 8-[(2R)-3-oxobutan-2-yl] (2E,7S)-7-amino-4-oxooct-2-enedioate (ester derivative of N3-(4-metoxyfumaroyl)-(S)-2,3-diaminopropanoic acid, potent inhibitory activity against fungal glucosamine-6-phosphate synthase, good antifungal activity against Candida albicans) [Candida albicans]; 8-(3,3-dimethyl-2-oxobutyl) 1-methyl (2E,7S)-7-amino-4-oxooct-2-enedioate (ester derivative of N3-(4-metoxyfumaroyl)-(S)-2,3-diaminopropanoic acid, potent inhibitory activity against fungal glucosamine-6-phosphate synthase, good antifungal activity against Candida albicans) [Candida albicans]
IC50: 0.0049 mM for 1-methyl 8-[(2R)-3-oxobutan-2-yl] (2E,7S)-7-amino-4-oxooct-2-enedioate (pH not specified in the publication, temperature not specified in the publication) [Candida albicans]; 0.0051 mM for 1-methyl 8-(2-oxopropyl) (2E,7S)-7-amino-4-oxooct-2-enedioate (pH not specified in the publication, temperature not specified in the publication) [Candida albicans]; 0.0052 mM for 8-(3,3-dimethyl-2-oxobutyl) 1-methyl (2E,7S)-7-amino-4-oxooct-2-enedioate (pH not specified in the publication, temperature not specified in the publication) [Candida albicans]

Wang, S.; Li, P.; Su, J.; Wu, X.; Liang, R. Characterization and expression of glucosamine-6-phosphate synthase from Saccharomyces cerevisiae in Pichia pastoris (2014), Biotechnol. Lett., 36, 2023-2028.
Organisms: Saccharomyces cerevisiae
Substrates and products: L-glutamine + D-fructose 6-phosphate -> L-glutamate + D-glucosamine 6-phosphate
KM: 2.8 mM for D-fructose 6-phosphate (pH 7.0, 37°C)
Specific activity: 4.93 µmol/min/mg (pH 7.0, 37°C)
Post-translational modification: glycoprotein
Subunits: x * 80047, calculated, x * 90000, SDS-PAGE
Molecular weight: 90000 Da
pI: 6 (calculated)
pH stability: 4.5-5.5
Thermal stability: 45-60 °C
Crystal structure: molecular model of the 3-D on the basis of the crystal structures of Escherichia coli GlcN-6-P synthase, PDB entry 4AMV and Candida albicans GlcN-6-P synthase, PDB entry 2POC. The protein has a terminal glutamine amidotransferase type 2 domain (residues 2-318). The phosphosugar-binding SIS domain (residues 390-529; 562-707) plays a key role in catalysis and communication of fructose 6-phosphate and D-glucosamine 6-phosphate between the two active sites
Cloning: expression in Pichia pastoris

Pawlak, D.; Stolarska, M.; Wojciechowski, M.; Andruszkiewicz, R. Synthesis, anticandidal activity of N(3)-(4-methoxyfumaroyl)-(S)-2,3-diaminopropanoic amide derivatives - novel inhibitors of glucosamine-6-phosphate synthase (2015), Eur. J. Med. Chem., 90, 577-582.
Organisms: Candida albicans
Inhibitors (-): methyl (2E)-4-([(2S)-2,3-diamino-3-oxopropyl]amino)-4-oxobut-2-enoate; methyl (2E)-4-([(2S)-2-amino-3-(methylamino)-3-oxopropyl]amino)-4-oxobut-2-enoate
IC50: 0.081 mM for methyl (2E)-4-([(2S)-2,3-diamino-3-oxopropyl]amino)-4-oxobut-2-enoate (pH 7.0, 37°C); 0.127 mM for methyl (2E)-4-([(2S)-2-amino-3-(methylamino)-3-oxopropyl]amino)-4-oxobut-2-enoate (pH 7.0, 37°C)
Crystal structure: molecular docking of inhibitors methyl (2E)-4-([(2S)-2,3-diamino-3-oxopropyl]amino)-4-oxobut-2-enoate and methyl (2E)-4-([(2S)-2-amino-3-(methylamino)-3-oxopropyl]amino)-4-oxobut-2-enoate
Cloning: expressiuon in Escherichia coli

Hussein, S.; Kubba, A.; Abdula, A. Docking study of some new 2, 5-disubstituted-1, 3, 4-thiadiazole derivatives against glucosamine-6-phosphate synthase (2016), Int. J. Appl. Chem., 12, 1-10.
Organisms: Escherichia coli
Inhibitors (-): 1,1'-[1,3,4-thiadiazole-2,5-diylbis[sulfanediyl(1-oxoethane-2,1-diyl)]]ditetrahydropyridazine-3,6-dione; 2,2'-(1,3,4-thiadiazole-2,5-diyldisulfanediyl)bis[N-(pyrrolidin-1-yl)acetamide]
Crystal structure: docking study using inhibitors 1,1'-[1,3,4-thiadiazole-2,5-diylbis[sulfanediyl(1-oxoethane-2,1-diyl)]]ditetrahydropyridazine-3,6-dione, 2,2'-(1,3,4-thiadiazole-2,5-diyldisulfanediyl)bis[N-(pyrrolidin-1-yl)acetamide]. The binding pocket of the enzyme includes the residues, Cys300, Gly301, Thr302, Ser303, Ser347, Gln348, Ser349, Thr352, Val399, Ser401, Ala602 and Lys603. The high docking energies of all generated conformers of 1,1'-[1,3,4-thiadiazole-2,5-diylbis[sulfanediyl(1-oxoethane-2,1-diyl)]]ditetrahydropyridazine-3,6-dione are strongly proportional to the antibacterial activities

Sanchez-Lopez, J.F.; Gonzalez-Ibarra, J.; Alvarez-Vargas, A.; Milewski, S.; Villagomez-Castro, J.C.; Cano-Canchola, C.; Lopez-Romero, E. Isolation of the GFA1 gene encoding glucosamine-6-phosphate synthase of Sporothrix schenckii and its expression in Saccharomyces cerevisiae (2015), Protein Expr. Purif., 110, 57-64.
Organisms: Sporothrix schenckii
Inhibitors (-): 2-amino-2-deoxy-D-mannitol 6-phosphate; N3-(4-Methoxyfumaroyl)-L-2,3-diaminopropanoic acid (selective); UDP-N-acetylglucosamine (maximum inhibition at 1 mM)
IC50: 0.013 mM for N3-(4-Methoxyfumaroyl)-L-2,3-diaminopropanoic acid (pH not specified in the publication, temperature not specified in the publication); 0.073 mM for 2-amino-2-deoxy-D-mannitol 6-phosphate (pH not specified in the publication, temperature not specified in the publication); 0.45 mM for UDP-N-acetylglucosamine (crude enzyme preparation, pH not specified in the publication, temperature not specified in the publication)
Function: physiological function (the recombinant enzyme restores glucosamine prototrophy of the Saccharomyces cerevisiae gfa1 null mutant)
Variants: biotechnology (the recombinant enzyme expressed in Saccharomyces cereviaise reveals some differences from the wild type enzyme, such as improved stability and less sensitivity to UDP-GlcNAc)
Subunits: x * 79000, SDS-PAGE
Molecular weight: 79000 Da (x * 79000, SDS-PAGE)
Storage: -20°C, potassium phosphate buffer, pH 7.0, containing 1 mM EDTA, 1 mM DTT, 50% glycerol and 10 mM fructose 6-phosphate, fully stable; 4°C, potassium phosphate buffer, pH 7.0, containing 1 mM EDTA, 1 mM DTT, 50% glycerol and 10 mM fructose 6-phosphate, complete loss of activity within 24 h
Cloning: expression in Saccharomyces cerevisiae

Ma, W.; Liu, Y.; Wang, Y.; Lv, X.; Li, J.; Du, G.; Liu, L. Combinatorial fine-tuning of GNA1 and GlmS expression by 5-terminus fusion engineering leads to overproduction of N-acetylglucosamine in Bacillus subtilis (2019), Biotechnol. J., 14, e1800264 .
Organisms: Bacillus subtilis, Bacillus subtilis 168
Natural substrates and products: L-glutamine + D-fructose 6-phosphate -> L-glutamate + D-glucosamine 6-phosphate [Bacillus subtilis, Bacillus subtilis 168]
Function: physiological function (glucosamine-6-phosphate N-acetyltransferase (GNA1), catalyzing acetyl transfer from acetyl-coenzyme A to glucosamine-6-phosphate (GlcN-6P) and glutamine-fructose-6-phosphate aminotransferase (GlmS) catalyzing the formation of GlcN-6P from fructose-6-phosphate (Fru-6P), are two key enzymes in Bacillus subtilis for the bioproduction of N-acetylglucosamine (GlcNAc)) [Bacillus subtilis]
Variants: combinatorial fine-tuning of glucosamine-6-phosphate N-acetyltransferase (GNA1) and glutamine-fructose-6-phosphate aminotransferase (GlmS) expression by 5-terminus fusion engineering leads to overproduction of N-acetylglucosamine in Bacillus subtilis. Enhanced expression of GlmS is achieved at the transcriptional and translational levels by fusing an mRNA stabilizer to the 5'-terminus of GlmS gene. Under the control of GNA1 (fusion with cMyc tag and with the optimum RBS M-Rm) and GlmS (fusion with mRNA stabilizer DELTAermC+14/7A), the GlcNAc titer and yield in the shake flask increase to 18.5 g/l and 0.37 g GlcNAc/g glucose, which are 2.9fold and 2.3fold that of the control, respectively. Synthetic pathway fine-tuning method at the transcriptional and translational levels by combinatorial modulation of regulatory elements, including epitope tag, RBS sequence, and mRNA stabilizer, method evaluation, overview [Bacillus subtilis]
Application: synthesis (the enzyme is useful in bioproduction of N-acetylglucosamine (GlcNAc), a nutraceutical that has various applications in healthcare) [Bacillus subtilis]

Sanchez-Lopez, J.F.; Gonzalez-Ibarra, J.; Macias-Segoviano, J.I.; Cuellar-Cruz, M.; Alvarez-Vargas, A.; Cano-Canchola, C.; Lopez-Romero, E. Congo Red affects the growth, morphology and activity of glucosamine-6-phosphate synthase in the human pathogenic fungus Sporothrix schenckii (2019), Arch. Microbiol., 201, 135-141 .
Organisms: Sporothrix schenckii
Activators (+): Congo red (CR, affects the growth, morphology, and activity of glucosamine-6-phosphate synthase in human pathogenic fungus Sporothrix schenckii. Under conditions of yeast development, 0.015 mM CR abolishes conidia germination, but when yeast cells are first obtained in the absence of the dye and then post-incubated in its presence, yeasts rapidly differentiate into mycelial cells. On the other hand, under conditions of mycelium development, 0.150 mM CR do not affect conidia germination, but filamentous cells undergo structural changes characterized by a distorted cell wall contour, the loss of polarity and the formation of red-pigmented, hyphal globose structures. Under these conditions, CR also induces a significant and transient increase in the activity of GlcN-6-P synthase, an essential enzyme in cell wall biogenesis)
Inhibitors (-): Congo red (CR, affects the growth, morphology, and activity of glucosamine-6-phosphate synthase in human pathogenic fungus Sporothrix schenckii. Under conditions of yeast development, 0.015 mM CR abolishes conidia germination, but when yeast cells are first obtained in the absence of the dye and then post-incubated in its presence, yeasts rapidly differentiate into mycelial cells. On the other hand, under conditions of mycelium development, 0.150 mM CR do not affect conidia germination, but filamentous cells undergo structural changes characterized by a distorted cell wall contour, the loss of polarity and the formation of red-pigmented, hyphal globose structures. Under these conditions, CR also induces a significant and transient increase in the activity of GlcN-6-P synthase, an essential enzyme in cell wall biogenesis)
Source tissue: conditions to obtain the yeast (pH 7.0, 37°C) or the mycelial (pH 4.5, 28°C) morphotypes. Congo Red (CR) affects the growth, morphology, and activity of glucosamine-6-phosphate synthase in human pathogenic fungus Sporothrix schenckii. Under conditions of yeast development, 0.015 mM CR abolishes conidia germination, but when yeast cells are first obtained in the absence of the dye and then post-incubated in its presence, yeasts rapidly differentiate into mycelial cells. On the other hand, under conditions of mycelium development, 0.150 mM CR do not affect conidia germination, but filamentous cells undergo structural changes characterized by a distorted cell wall contour, the loss of polarity and the formation of red-pigmented, hyphal globose structures. Under these conditions, CR also induces a significant and transient increase in the activity of GlcN-6-P synthase, an essential enzyme in cell wall biogenesis; mycelium; yeast form

Periyasami, G.; Kamalraj, S.; Padmanaban, R.; Yeswanth Kumar, S.; Stalin, A.; Arumugam, N.; Suresh Kumar, R.; Rahaman, M.; Durairaju, P.; Alrehaili, A.; Aldalbahi, A. Glucosamine-6-phosphate synthase inhibiting C3-beta-cholesterol tethered spiro heterocyclic conjugates synthesis and their insight of DFT and docking study (2019), Bioorg. Chem., 88, 102920 .
Organisms: Bacillus subtilis, Bacillus subtilis 168, Micrococcus luteus, Vibrio cholerae, Proteus mirabilis, Proteus mirabilis HI4320
Natural substrates and products: L-glutamine + D-fructose 6-phosphate -> L-glutamate + D-glucosamine 6-phosphate [Micrococcus luteus, Vibrio cholerae, Bacillus subtilis, Proteus mirabilis, Bacillus subtilis 168, Proteus mirabilis HI4320]
Inhibitors (-): 1'-N-methyl spiro[2'.2'']-acenaphthyleno-3'-cholestrylcarboxylate pyrrolidine [Bacillus subtilis, Micrococcus luteus, Proteus mirabilis, Vibrio cholerae]; 1'-N-methyl spiro[2'.2'']-indane-1'',3''-dione-3'-cholestrylcarboxylate pyrrolidine [Bacillus subtilis, Micrococcus luteus, Proteus mirabilis, Vibrio cholerae]; 1'-N-methyl spiro[2'.3'']-(4'',7''-dichloro)-oxindolo-3'-cholestrylcarboxylate pyrrolidine [Bacillus subtilis, Micrococcus luteus, Proteus mirabilis, Vibrio cholerae]; 1'-N-methyl spiro[2'.3'']-(5'',7''-bromo)-oxindolo-3'-cholestrylcarboxylate pyrrolidine [Bacillus subtilis, Micrococcus luteus, Proteus mirabilis, Vibrio cholerae]; 1'-N-methyl spiro[2'.3'']-(5''-bromo)-oxindolo-3'-cholestrylcarboxylate pyrrolidine [Bacillus subtilis, Micrococcus luteus, Proteus mirabilis, Vibrio cholerae]; 1'-N-methyl spiro[2'.3'']-(N-methyl)-oxindolo-3'-cholestrylcarboxylate pyrrolidine [Bacillus subtilis, Micrococcus luteus, Proteus mirabilis, Vibrio cholerae]; 1'-N-methyl spiro[2'.3'']-(N-phenyl)-oxindolo-3'-cholestrylcarboxylate pyrrolidine [Bacillus subtilis, Micrococcus luteus, Proteus mirabilis, Vibrio cholerae]; 1'-N-methyl spiro[2'.3'']oxindolo-3'-cholestrylcarboxylate pyrrolidine [Bacillus subtilis, Micrococcus luteus, Proteus mirabilis, Vibrio cholerae]; cholest-5-en-3-yl 1,3-dioxo-1,1',2',3,5',6',7',7'a-octahydrospiro[indene-2,3'-pyrrolizine]-2'-carboxylate [Bacillus subtilis, Micrococcus luteus, Proteus mirabilis, Vibrio cholerae]; cholest-5-en-3-yl 1-methyl-2-oxo-1,1',2,2',5',6',7',7'a-octahydrospiro[indole-3,3'-pyrrolizine]-2'-carboxylate [Bacillus subtilis, Micrococcus luteus, Proteus mirabilis, Vibrio cholerae]; cholest-5-en-3-yl 2-oxo-1',2',5',6',7',7'a-hexahydro-2H-spiro[acenaphthylene-1,3'-pyrrolizine]-2'-carboxylate [Bacillus subtilis, Micrococcus luteus, Proteus mirabilis, Vibrio cholerae]; cholest-5-en-3-yl 2-oxo-1,1',2,2',5',6',7',7'a-octahydrospiro[indole-3,3'-pyrrolizine]-2'-carboxylate [Bacillus subtilis, Micrococcus luteus, Proteus mirabilis, Vibrio cholerae]; cholest-5-en-3-yl 2-oxo-1-phenyl-1,1',2,2',5',6',7',7'a-octahydrospiro[indole-3,3'-pyrrolizine]-2'-carboxylate [Bacillus subtilis, Micrococcus luteus, Proteus mirabilis, Vibrio cholerae]; cholest-5-en-3-yl 4,7-dichloro-2-oxo-1,1',2,2',5',6',7',7'a-octahydrospiro[indole-3,3'-pyrrolizine]-2'-carboxylate [Bacillus subtilis, Micrococcus luteus, Proteus mirabilis, Vibrio cholerae]; cholest-5-en-3-yl 5,7-dibromo-2-oxo-1,1',2,2',5',6',7',7'a-octahydrospiro[indole-3,3'-pyrrolizine]-2'-carboxylate [Bacillus subtilis, Micrococcus luteus, Proteus mirabilis, Vibrio cholerae]; cholest-5-en-3-yl 5-bromo-2-oxo-1,1',2,2',5',6',7',7'a-octahydrospiro[indole-3,3'-pyrrolizine]-2'-carboxylate [Bacillus subtilis, Micrococcus luteus, Proteus mirabilis, Vibrio cholerae]; a series of covalent cholesterol-spiro pyrrolidine/pyrrolizidine heterocyclic hybrids possessing biologically active oxindole, indanedione, and acenaphthylene-1-one are synthesized as enzyme inhibitors by the reaction of C3-beta-cholesteroalacrylate with heterocyclic di- and tri-ketones, the compounds are obtained as a single isomer in good yield through a stereo- and regioselective 1,3-dipolar cycloaddition methodology, method overview. Analysis of in vitro antibacterial activity, and inhibitory activity against highly pathogenic Gram-positive and Gram-negative bacteria. Automated in silico molecular docking analysis of cadidates in order to validate their effective orientation as inhibitors bound in the active site of glucosamine-6-phosphate synthase (1XFF) enzyme [Bacillus subtilis, Micrococcus luteus, Proteus mirabilis, Vibrio cholerae]

BRENDA reference 758961
Organisms: Bacillus subtilis, Bacillus subtilis 168
Natural substrates and products: L-glutamine + D-fructose 6-phosphate -> L-glutamate + D-glucosamine 6-phosphate [Bacillus subtilis, Bacillus subtilis 168]
KM: binding energy calculations of wild-type and mutant enzymes [Bacillus subtilis]
Function: mutation of residue Ser593 enhances the flexibility of the protein, which ultimately leads to increased enzyme activity, molecular dynamics simulation, homology modeling, and protein-ligand docking, overview [Bacillus subtilis]
Variants: A594G (site-directed mutagenesis, the mutant shows unaltered activity (5 U/l) compared to wild-type (5 U/l)) [Bacillus subtilis]; K595H (site-directed mutagenesis, the mutant shows unaltered activity (5 U/l) compared to wild-type (5 U/l)) [Bacillus subtilis]; L593S (site-directed mutagenesis, the mutant shows highly increased activity (48 U/l) compared to wild-type (5 U/l)) [Bacillus subtilis]; improvement of enzyme BsGlms activity through computer simulation and site saturation mutagenesis, method, overview [Bacillus subtilis]; S596F (site-directed mutagenesis, the mutant shows slightly increased activity (7 U/l) compared to wild-type (5 U/l)) [Bacillus subtilis]; V597R (site-directed mutagenesis, the mutant shows slightly increased activity (8 U/l) compared to wild-type (5 U/l)) [Bacillus subtilis]
pH optimum: 7.5 (assay at) [Bacillus subtilis]
Temperature optimum: 37 °C (assay at) [Bacillus subtilis]
Cloning: gene glmS, screening of mutant library, recombinant expression of wild-type and mutant enzymes in Escherichia coli strain BL21(DE3) [Bacillus subtilis]

Lather, A.; Sharma, S.; Khatkar, A. Naringenin derivatives as glucosamine-6-phosphate synthase inhibitors synthesis, antioxidants, antimicrobial, preservative efficacy, molecular docking and in silico ADMET analysis (2020), BMC Chem., 14, 41 .
Organisms: Aspergillus niger, Aspergillus niger CBS 513.88, Aspergillus niger FGSC A1513, Candida albicans, Candida albicans ATCC MYA-2876, Escherichia coli, Proteus mirabilis, Proteus mirabilis HI4320, Pseudomonas aeruginosa, Pseudomonas aeruginosa 1C, Pseudomonas aeruginosa ATCC 15692, Pseudomonas aeruginosa CIP 104116, Pseudomonas aeruginosa DSM 22644, Pseudomonas aeruginosa JCM 14847, Pseudomonas aeruginosa LMG 12228, Pseudomonas aeruginosa PRS 101, Staphylococcus aureus, Staphylococcus aureus MRSA252
Natural substrates and products: L-glutamine + D-fructose 6-phosphate -> L-glutamate + D-glucosamine 6-phosphate [Escherichia coli, Candida albicans, Proteus mirabilis, Pseudomonas aeruginosa, Staphylococcus aureus, Aspergillus niger, Pseudomonas aeruginosa ATCC 15692, Staphylococcus aureus MRSA252, Proteus mirabilis HI4320, Pseudomonas aeruginosa 1C, Candida albicans ATCC MYA-2876, Pseudomonas aeruginosa PRS 101, Aspergillus niger FGSC A1513, Pseudomonas aeruginosa DSM 22644, Pseudomonas aeruginosa CIP 104116, Pseudomonas aeruginosa LMG 12228, Aspergillus niger CBS 513.88, Pseudomonas aeruginosa JCM 14847]
Inhibitors (-): (3R,4S)-4-(methylamino)-1-phenylpent-1-en-3-ol [Aspergillus niger, Candida albicans, Escherichia coli, Proteus mirabilis, Pseudomonas aeruginosa, Staphylococcus aureus]; (4S)-2-methyl-2-phenylpentane-1,4-diol [Aspergillus niger, Candida albicans, Escherichia coli, Proteus mirabilis, Pseudomonas aeruginosa, Staphylococcus aureus]; 2-(4-hydroxyphenyl)-4-(4-nitrophenylimino)chroman-5,7-diol [Aspergillus niger, Candida albicans, Escherichia coli, Proteus mirabilis, Pseudomonas aeruginosa, Staphylococcus aureus]; 3-(tert-butoxycarbonyl)-6-(3-benzoylprop-2-yl)phenol [Aspergillus niger, Candida albicans, Escherichia coli, Proteus mirabilis, Pseudomonas aeruginosa, Staphylococcus aureus]; 4-(1,3-dihydroxypropan-2-ylimino)-2-(4-hydroxyphenyl)chroman-5,7-diol [Aspergillus niger, Candida albicans, Escherichia coli, Proteus mirabilis, Pseudomonas aeruginosa, Staphylococcus aureus]; 4-(2-chlorophenylimino)-2-(4-hydroxyphenyl)chroman-5,7-diol [Aspergillus niger, Candida albicans, Escherichia coli, Proteus mirabilis, Pseudomonas aeruginosa, Staphylococcus aureus]; 4-(2-fluorophenylimino)-2-(4-hydroxyphenyl)chroman-5,7-diol [Aspergillus niger, Candida albicans, Escherichia coli, Proteus mirabilis, Pseudomonas aeruginosa, Staphylococcus aureus]; 7-methoxy-2,3-dihydro-2-phenyl-4 quinolone [Aspergillus niger, Candida albicans, Escherichia coli, Proteus mirabilis, Pseudomonas aeruginosa, Staphylococcus aureus]; catechin [Aspergillus niger, Candida albicans, Escherichia coli, Proteus mirabilis, Pseudomonas aeruginosa, Staphylococcus aureus]; L-ascorbic acid [Aspergillus niger, Candida albicans, Escherichia coli, Proteus mirabilis, Pseudomonas aeruginosa, Staphylococcus aureus]; luteolin [Aspergillus niger, Candida albicans, Escherichia coli, Proteus mirabilis, Pseudomonas aeruginosa, Staphylococcus aureus]; synthesis of naringenin derivatives with potent glucosamine-6-phosphate synthase inhibitory capacities and antioxidant, antimicrobial, and preservative efficacy. Molecular docking and in silico ADMET analysis, structure-activity relationship studies, overview. MIC values for growth inhibition of the cells [Aspergillus niger, Candida albicans, Escherichia coli, Proteus mirabilis, Pseudomonas aeruginosa, Staphylococcus aureus]; naringenin [Aspergillus niger, Candida albicans, Escherichia coli, Proteus mirabilis, Pseudomonas aeruginosa, Staphylococcus aureus]
Function: physiological function (glucosamine-6-phosphate synthase is an important enzyme for bacterial and fungal cell wall synthesis) [Escherichia coli, Candida albicans, Proteus mirabilis, Pseudomonas aeruginosa, Staphylococcus aureus, Aspergillus niger]
Temperature optimum: 37 °C (in vivo assay at) [Escherichia coli, Candida albicans, Proteus mirabilis, Pseudomonas aeruginosa, Staphylococcus aureus, Aspergillus niger]

Enzyme: EC 2.6.1.16: glutamine-fructose-6-phosphate transaminase (isomerizing).
Jedrzejczak 2012, Names used: glucosamine-6-phosphate synthase
Gong 2011, Names used: glmS ribozyme
Mouilleron 2012, Protein: glmS (P17169)
Mouilleron 2012, Names used: GlmS
Czarnecka 2012, Names used: glucosamine-6-phosphate synthase
Gaucher-Wieczorek 2014, Protein: glmS (P17169)
Gaucher-Wieczorek 2014, Names used: GlmS
Bennett 2016, Names used: GlmS [Salmonella enterica subsp. enterica serovar Enteritidis]
Chen 2015, Protein: GFPT1 (Q06210)
Chen 2015, Names used: GFPT1; glutamine-fructose-6-phosphate transaminase 1
Wang 2014, Protein: GFA1 (P14742)
Wang 2014, Names used: Gfa1
Hussein 2016, Protein: glmS (P17169)
Hussein 2016, Names used: GlmS
Sanchez-Lopez 2015, Protein: D3YIG6
Sanchez-Lopez 2015, Names used: Gfa1
Ma 2019, Protein: glmS (P0CI73) [Bacillus subtilis, Bacillus subtilis 168]
Ma 2019, Names used: BsglmS [Bacillus subtilis]; GlmS [Bacillus subtilis]; glutamine-fructose-6-phosphate aminotransferase [Bacillus subtilis]
Sanchez-Lopez 2019, Protein: D2KR34
Sanchez-Lopez 2019, Names used: GlcN-6-P synthase; glucosamine-6-phosphate synthase
Periyasami 2019, Protein: glmS (P0CI73) [Bacillus subtilis, Bacillus subtilis 168]; glmS (B4F0F0) [Proteus mirabilis, Proteus mirabilis HI4320]
Periyasami 2019, Names used: glucosamine-6-phosphate synthase [Micrococcus luteus, Vibrio cholerae, Bacillus subtilis, Proteus mirabilis]
BRENDA reference 758961, Protein: glmS (P0CI73) [Bacillus subtilis, Bacillus subtilis 168]
BRENDA reference 758961, Names used: BsglmS [Bacillus subtilis]; GlmS [Bacillus subtilis]; glucosamine-6-phosphate synthase [Bacillus subtilis]
Lather 2020, Protein: An03g05940 (A2QH83) [Aspergillus niger, Aspergillus niger CBS 513.88, Aspergillus niger FGSC A1513]; GFA1 (P53704) [Candida albicans, Candida albicans ATCC MYA-2876]; glmS (P17169) [Escherichia coli]; glmS (B4F0F0) [Proteus mirabilis, Proteus mirabilis HI4320]; glmS (Q9HT25) [Pseudomonas aeruginosa, Pseudomonas aeruginosa 1C, Pseudomonas aeruginosa ATCC 15692, Pseudomonas aeruginosa CIP 104116, Pseudomonas aeruginosa DSM 22644, Pseudomonas aeruginosa JCM 14847, Pseudomonas aeruginosa LMG 12228, Pseudomonas aeruginosa PRS 101]; glmS (Q6GES3) [Staphylococcus aureus, Staphylococcus aureus MRSA252]
Lather 2020, Names used: G-6-P synthase [Escherichia coli, Candida albicans, Proteus mirabilis, Pseudomonas aeruginosa, Staphylococcus aureus, Aspergillus niger]; glucosamine-6-phosphate synthase [Escherichia coli, Candida albicans, Proteus mirabilis, Pseudomonas aeruginosa, Staphylococcus aureus, Aspergillus niger]